EC 1.14.99.66: [histone H3]-N6,N6-dimethyl-L-lysine4 FAD-dependent demethylase (BRENDA) (part 1 of 5)

Protein:
- Mus musculus, Homo sapiens, Arabidopsis thaliana, Caenorhabditis elegans, Drosophila melanogaster, Mus musculus C57/BL6J [Lee 2006a, Forneris 2005a, Chen 2006, Forneris 2009, Magerl 2009, Chau 2008, Tsai 2008, Ciccone 2009, Hu 2009, Forneris 2008, Huang 2009a, Sharma 2010, Luka 2011a, Liu 2013, Mosammaparast 2013, Nair 2012]
- LSD1, i.e. KDM1; Homo sapiens [Yokoyama 2008]
- gene AOF1; Mus musculus [Karytinos 2009]
- healthy and diabetic db/db mice with type 2 diabetes; Mus musculus [Reddy 2008]
- three lsd1/kdm1 homologues encoded by the genes spr-5, amx-1, and T08D10.2; Caenorhabditis elegans [Katz 2009]
- KDM1A (O60341); Homo sapiens [Burg 2016, Amano 2017, Liu 2017, Mimasu 2008b, Janzer 2012, Gaweska 2009, Luka 2011b, Marmorstein 2009, Costa 2014, Duan 2018, Kakizawa 2018, Schulte 2009, Huang 2009b, Brasacchio 2009, Schulz-Fincke 2018, Forneris 2005b, Hirano 2017, Culhane 2006, Lee 2006b, Liang 2009, Zhu 2008, Kong 2011, Huang 2007]
- KDM1A (O60341) (isoform LSD1); Homo sapiens [Mimasu 2008a]
- Kdm1a (Q6ZQ88); Mus musculus, Mus musculus C57BL/6J [Vyas 2017, Popova 2016, Lan 2008, Tan 2019, Hino 2012]
- Kdm1a (Q6ZQ88) (male apolipoprotein knockout (apoE KO) mice); Mus musculus, Mus musculus C57BL/6 [Brasacchio 2009]
- Kdm1b (Q8CIG3); Mus musculus [Gupta 2012]
- KDM4A (O75164); Homo sapiens [Forneris 2008]
- Kdm5 (Q9VMJ7); Drosophila melanogaster [Lan 2008, Lloret-Llinares 2008]
- LDL1 (Q8VXV7); Arabidopsis thaliana [Spedaletti 2008]
- spr-5 (Q9XWP6); Caenorhabditis elegans [Lan 2008]

Natural substrates and products:
- LSD1 demethylates mono- and dimethylated H3K4 and H3K9, but does not alter trimethylated H3K4 and H3K9; Mus musculus [Popova 2016]
- LSD1 directly binds to the promoter of P21 where it catalyzes H3K4me2 demethylation. FEZF1-AS1, a 2564 bp RNA overexpressed in gastric cancer, epigenetically represses the expression of P21 via binding with LSD1; Homo sapiens [Liu 2017]
- LSD1 forms a complex with CoREST and histone deacetylase 1. LSD1 mediates the transrepressive function of TLX, an orphan nuclear receptor, also called NR2E1, that regulates the expression of target genes by functioning as a constitutive transrepressor, through direct interaction via its SWIRM and amine oxidase domains. Physiological significance of TLX in the cytodifferentiation of neural cells in the brain; Homo sapiens [Yokoyama 2008]
- LSD1 forms a stable complex with Rb, but with E2F1, cell cycle regulatory proteins. LSD1 binds to Epstein-Barr virus C promoter Cp in a cell cycle-dependent manner, as do the the cell cycle regulatory proteins E2F1 and Rb. Rb and LSD1 binding to Cp increase after the S phase, corresponding to a decrease in histone H3 K4 methylation and Cp transcription, overview; Homo sapiens [Chau 2008]
- LSD1 interacts with CoREST, a co-repressor protein that binds REST and recruits other histone-modifying enzymes such as histone deacetylases 1 ? 2. The function of the LSD1CoRESThistone deacetylase subcomplex in transcriptional repression events is not limited to REST-regulated neuronal genes, but can be extended to other contexts such as hematopoietic differentiation and the telomerase reverse transcriptase genes; Homo sapiens [Forneris 2009]
- LSD1 interacts with several interaction partners and transcription factors for performing its role in gene regulation, overview; Drosophila melanogaster [Forneris 2008]
- LSD1 interacts with several interaction partners and transcription factors for performing its role in gene regulation, overview. LSD1 forms a complex with CoREST, structure with bound histone H3 peptide substrate, overview. LSD1 tightly associates with the CoREST C-terminal SANT domain. This intermolecular association is mediated by the LSD1 tower domain, whose alpha-helices are embraced by a helical segment of CoREST, generating an intermolecular helical coil. The histone H3 N-terminal peptide binds deeply in the LSD1 amine oxidase domain in proximity to the flavin cofactor; Homo sapiens [Forneris 2008]
- LSD1 removes the methyl groups from lysines 4 and 9 of histone 3 with the generation of formaldehyde from the methyl group; Homo sapiens [Luka 2011a]
- amine oxidase flavin-containing domain 1, AOF1, also called lysine demethylase 1B , KDM1B, is a protein related to the lysine demethylase KDM1or LSD1, it functions as a H3K4 demethylase and is required for de novo DNA methylation of some imprinted genes in oocytes; Mus musculus [Ciccone 2009]
- functional interplay between histone demethylase and histone deacetylase; Homo sapiens [Lee 2006b]
- lysine-specific demethylase 1(LSD1) demethylates mono- and dimethylated residues of lysine-4 on histone H3 (H3K4me1 and H3K4me2) and lysine-9 on histone H3 (H3K9me1 and H3K9me2); Homo sapiens [Liu 2017]
- p53 directly interacts with LSD1 to alter chromatin structure and confer developmental repression of the tumor marker alpha-fetoprotein, AFP, p53 and LSD1 cooccupy a p53 response element, concomitant with dimethylated histone H3 lysine 4 demethylation and postnatal repression of AFP transcription, overview; Mus musculus [Tsai 2008]
- the enzyme is organized in histone demethylase complexes containing LSD1, RE1 silencing transcription factor corepressor, CoREST, histone deacetylase 1, HDAC1, and histone deacetylase 2 in erythroleukemia and T cell leukemia cells. the Complex interacts with TAL, a critical transcription factor required for hematopoiesis, overview. The enzymatic domain of LSD1 plays an important role in repressing the TAL1-directed transcription, overview. TAL1-associated LSD1 and HDM activity are dynamically regulated during hematopoiesis; Mus musculus [Hu 2009]
- [histone H3]-N6,N6-dimethyl-L-lysine 4 + 2-oxoglutarate + O2 -> [histone H3]-N6-methyl-L-lysine 4 + succinate + formaldehyde + CO2; Homo sapiens, Mus musculus, Drosophila melanogaster, Caenorhabditis elegans, Mus musculus C57BL/6J, Mus musculus C57BL/6 [Burg 2016, Amano 2017, Liu 2017, Vyas 2017, Mimasu 2008b, Janzer 2012, Gaweska 2009, Luka 2011b, Gupta 2012, Huang 2009b, Lan 2008, Brasacchio 2009, Culhane 2006, Lee 2006b, Liang 2009, Zhu 2008, Huang 2007]
- [histone H3]-N6,N6-dimethyl-L-lysine 4 + acceptor + H2O -> [histone H3]-N6-methyl-L-lysine 4 + formaldehyde + reduced acceptor; Homo sapiens [Marmorstein 2009]
- [histone H3]-N6,N6-dimethyl-L-lysine 9 + 2-oxoglutarate + O2 -> [histone H3]-N6-methyl-L-lysine 9 + succinate + formaldehyde + CO2; Homo sapiens [Schulte 2009]
- [histone H3]-N6,N6-dimethyl-L-lysine4 + 2 2-oxoglutarate + 2 O2 -> [histone H3]-L-lysine4 + 2 succinate + 2 formaldehyde + 2 CO2; Arabidopsis thaliana, Caenorhabditis elegans, Mus musculus, Drosophila melanogaster, Homo sapiens [Spedaletti 2008, Katz 2009, Reddy 2008, Forneris 2009, Yokoyama 2008, Tsai 2008, Hu 2009]
- [histone H3]-N6,N6-dimethyl-L-lysine4 + 2 2-oxoglutarate + 2 O2 -> [histone H3]-L-lysine4 + 2 succinate + 2 formaldehyde + 2 CO2 (demethylation of H3K4 is critical for establishing the DNA methylation imprints during oogenesis); Mus musculus [Ciccone 2009]
- [histone H3]-N6,N6-dimethyl-L-lysine4 + 2 2-oxoglutarate + 2 O2 -> [histone H3]-L-lysine4 + 2 succinate + 2 formaldehyde + 2 CO2 (dimethyl-H3K4 is an activation markers for gene expression); Drosophila melanogaster, Homo sapiens [Forneris 2008]
- [histone H3]-N6,N6-dimethyl-L-lysine4 + 2 2-oxoglutarate + 2 O2 -> [histone H3]-L-lysine4 + 2 succinate + 2 formaldehyde + 2 CO2 (lack of H3K4diMe is possibly due to complex epigenetic regulation involving Ash2 and LSD1); Homo sapiens [Magerl 2009]
- [histone H3]-N6,N6-dimethyl-L-lysine4 + 2 acceptor + 2 H2O -> [histone H3]-L-lysine4 + 2 formaldehyde + 2 reduced acceptor (overall reaction); Drosophila melanogaster [Lloret-Llinares 2008]
- [histone H3]-N6,N6-methyl-L-lysine 4 + acceptor + H2O -> [histone H3]-L-lysine 4 + formaldehyde + reduced acceptor; Homo sapiens [Marmorstein 2009]
- [histone H3]-N6,N6-methyl-L-lysine4 + 2-oxoglutarate + O2 -> [histone H3]-L-lysine4 + succinate + formaldehyde + CO2; Drosophila melanogaster, Homo sapiens [Forneris 2008]
- [histone H3]-N6,N6-methyl-L-lysine4 + 2-oxoglutarate + O2 -> [histone H3]-L-lysine4 + succinate + formaldehyde + CO2 (demethylation of H3K4 is critical for establishing the DNA methylation imprints during oogenesis); Mus musculus [Ciccone 2009]
- [histone H3]-N6-methyl-L-lysine 4 + 2-oxoglutarate + O2 -> [histone H3]-L-lysine 4 + succinate + formaldehyde + CO2; Homo sapiens, Mus musculus, Drosophila melanogaster, Caenorhabditis elegans, Mus musculus C57BL/6J [Burg 2016, Amano 2017, Liu 2017, Vyas 2017, Mimasu 2008b, Janzer 2012, Gaweska 2009, Luka 2011b, Gupta 2012, Huang 2009b, Lan 2008, Brasacchio 2009, Culhane 2006, Lee 2006b, Liang 2009, Zhu 2008, Huang 2007]
- [histone H3]-N6-methyl-L-lysine 9 + 2-oxoglutarate + O2 -> [histone H3]-L-lysine 9 + succinate + formaldehyde + CO2; Homo sapiens [Schulte 2009]
- [histone H3]-N6-methyl-L-lysine4 + 2-oxoglutarate + O2 -> [histone H3]-L-lysine4 + succinate + formaldehyde + CO2; Arabidopsis thaliana, Drosophila melanogaster, Homo sapiens, Caenorhabditis elegans [Spedaletti 2008, Forneris 2009]
- a [histone H3]-N6,N6-dimethyl-L-lysine4 + O2 + 2 H2O -> a [histone H3]-L-lysine4 + 2 formaldehyde + 2 H2O2; Homo sapiens [Forneris 2005b]
- histone H3 N6,N6-dimethyl-L-lysine4 + 2-oxoglutarate + O2 -> histone H3 N6-methyl-L-lysine4 + succinate + formaldehyde + CO2; Homo sapiens, Mus musculus, Mus musculus C57/BL6J [Huang 2009a, Sharma 2010, Luka 2011a, Liu 2013, Mosammaparast 2013, Nair 2012, Liu 2017, Popova 2016]
- histone H3 N6-methyl-L-lysine4 + 2-oxoglutarate + O2 -> histone H3 L-lysine4 + succinate + formaldehyde + CO2; Homo sapiens, Mus musculus [Huang 2009a, Sharma 2010, Liu 2017, Popova 2016]

Substrates and products:
- LSD1 catalyzes the demethylation of Lys4 of histone H3 through a flavin-dependent oxidative reaction via an imine intermediate. LSD1 can act both on mono- and dimethylated H3K4. The reaction involves several steps, overview; Drosophila melanogaster, Homo sapiens [Forneris 2008]
- LSD1 is specific for Lys4 of both mono- and dimethylated histone H3 using a highly specific recognition mechanism, LSD1-catalyzed reaction produces an imine intermediate that is hydrolyzed to the demethylated product and formaldehyde, Reduced flavin is reoxidized by molecular oxygen with the concomitant production of hydrogen peroxide, overview; Drosophila melanogaster, Homo sapiens, Arabidopsis thaliana, Caenorhabditis elegans [Forneris 2009]
- LSD1 shows demethylase activity toward mono- and dimethylated Lys4 but not dimethylated Lys9 and Lys27 of histone 3, substrate and product identification by MALDI mass spectrometry. No LSD1 activity toward the H3K4me1-phosphoSer10 peptide; Arabidopsis thaliana [Spedaletti 2008]
- LSD1 specificity and mechanism of action are complex-dependent; Homo sapiens [Schulte 2009]
- histone demethylase LSD1 demethylates Lys4 or Lys9 of histone H3 using FAD as cofactor; Homo sapiens [Mimasu 2008b]
- no activity with histone H3 N6,N6,N6-dimethyl-L-lysine4; Mus musculus [Popova 2016]
- no substrates: dimethylated histone H3 K9 residues; Homo sapiens [Forneris 2005b]
- recombinant KDM1B shows no activity with H3K4me3, H3K9me2, H3K27me2 and H3K36me2; Mus musculus [Ciccone 2009]
- substrate specificity and effect of epigenetic marks, overview. No activity with peptide substrate of chain length below 21. Activity determinations of recombinant wild-type and mutant enzymes by horseradish peroxidase-coupled and formaldehyde dehydrogenase-coupled assays with histone H3 peptides as substrates, method optimization, e.g. with respect to pH and ionic strength, overview; Mus musculus [Karytinos 2009]
- the bifunctional enzyme catalyzes the demethylation of H3K4me2/me1 and H3K9me2/me1 (EC 1.14.11.65); Mus musculus, Homo sapiens [Vyas 2017, Gaweska 2009, Huang 2007]
- the bifunctional enzyme catalyzes the demethylation of H3K4me2/me1 and H3K9me2/me1 (EC 1.14.11.65), as well as non-histone substrates. Tight-binding nature of the H3/KDM1A interaction, kinetics, overview. No other core histones exhibits inhibition of KDM1A demethylation activity, which is consistent with H3 being the preferred histone substrate of KDM1A versus H2A, H2B, and H4. Kinetic analysis of full-length histone products against KDM1A. KDM1A requires a minimal substrate corresponding to the first 21 residues of the N-terminal histone H3 tail for efficient demethylation activity. Recombinant KDM1A/LSD11 forms a complex in vitro with recombinant transcription factor CoREST; Homo sapiens [Burg 2016]
- the bifunctional enzyme catalyzes the demethylation of H3K4me2/me1 and H3K9me2/me1 (EC 1.14.11.65). Functional interplay between histone demethylase and histone deacetylase. The enzymatic activities of the histone demethylase and the deacetylase are intimately linked. The cross talk between the two enzymes is seen only when nucleosomal substrates are used and is mediated through different domains of the CoREST protein (FLAG-tagged CoREST and mutants are recombinantly expressed in HEK-293 cells and Escherichia coli strain BL21). LSD1-HDAC1 complexes display enhanced acetylation activity in presence of CoREST; Homo sapiens [Lee 2006b]
- the bifunctional enzyme catalyzes the demethylation of H3K4me2/me1 and H3K9me2/me1 (EC 1.14.11.65). LSD1 is specific for Lys-4 of histone H3 and can oxidatively demethylate the dimethyl or monomethyl Lys-containing substrates; Homo sapiens [Culhane 2006]
- the bifunctional enzyme catalyzes the demethylation of H3K9me2/me1 (EC 1.14.11.65) and H3K4me2/me1; Homo sapiens, Mus musculus, Mus musculus C57BL/6 [Amano 2017, Liu 2017, Janzer 2012, Luka 2011b, Huang 2009b, Brasacchio 2009, Zhu 2008]
- the bifunctional enzyme catalyzes the demethylation of H3K9me2/me1 (EC 1.14.11.65) and H3K4me2/me1. As LSD1 can demethylate both H3K4 and H3K9, the coupling of this protein in the HCF-1 Set1 or MLL methyltransferase complex may enhance H3K9 demethylation or preferentially target it to this substrate, although additional histone modifications and modification activities may also contribute to the H3K4 or H3K9 recognition and specificity; Homo sapiens [Liang 2009]
- the enzyme is specific for mono- and dimethylated Lys4 in histone H3 (H3K4me1/2). LSD1 prefers an unmodified alpha-amine three residues preceding the methyllysine in the protein substrate, consistent with its specificity for H3K4me1/2 in vitro. To catalyze efficient demethylation, the enzyme requires H3 peptides at least 16 residues in length. In addition, LSD1 exhibits a strong preference toward H3K4me2 substrates lacking other covalent modifications, including R2me, R8me, S10ph, K9ac, and K14ac. In addition, LSD1 might also by active with mono- and dimethylated Lys9 in histone H3 (H3K9me1/2), cf. EC 3.4.11.66; Homo sapiens [Marmorstein 2009]
- the fly KDM1 protein has in vitro demethylase activity for H3K4me2/1; Drosophila melanogaster [Lan 2008]
- the rate-limiting reductive half-reaction of LSD1 employs a direct hydride transfer mechanism. Conserved residue Tyr761 and the lysine-water-flavin motif help properly orienting FAD with respect to substrate, thereby stabilizing the catalytic environment and facilitating the demethylation reaction; Homo sapiens [Kong 2011]
- [histone H3 peptide 21mer P16A]-N6-methyl-L-lysine4 + 2-oxoglutarate + O2 -> ?; Mus musculus [Karytinos 2009]
- [histone H3 peptide 21mer]-N6,N6-dimethyl-L-lysine4 + 2-oxoglutarate + O2 -> [histone H3 peptide 21mer]-L-lysine4 + succinate + formaldehyde + CO2; Mus musculus [Karytinos 2009]
- [histone H3 peptide 21mer]-N6,N6-dimethyl-L-lysine4-dimethyl-L-lysine9 + 2-oxoglutarate + O2 -> ?; Mus musculus [Karytinos 2009]
- [histone H3 peptide 21mer]-N6-methyl-L-lysine4 + 2-oxoglutarate + O2 -> [histone H3 peptide 21mer]-L-lysine4 + succinate + formaldehyde + CO2 (no activity with a monomethylated H3-Lys4 peptide with Arg2 mutated to Ala, Arg2 is central to substrate recognition also in LSD2); Mus musculus [Karytinos 2009]
- [histone H3 peptide 21mer]-N6-methyl-L-lysine4-acetyl-L-lysine9 + 2-oxoglutarate + O2 -> [histone H3 peptide 21mer]-L-lysine4-acetyl-L-lysine9 + succinate + formaldehyde + CO2; Mus musculus [Karytinos 2009]
- [histone H3 peptide 21mer]-N6-methyl-L-lysine4-methyl-L-arginine17 + 2-oxoglutarate + O2 -> ?; Mus musculus [Karytinos 2009]
- [histone H3 peptide 21mer]-N6-methyl-L-lysine4-methyl-L-lysine9 + 2-oxoglutarate + O2 -> ?; Mus musculus [Karytinos 2009]
- [histone H3 peptide 30mer]-N6-methyl-L-lysine4 + 2-oxoglutarate + O2 -> [histone H3 peptide 30mer]-L-lysine4 + succinate + formaldehyde + CO2; Mus musculus [Karytinos 2009]
- [histone H3]-N6,N6-dimethyl-L-lysine4 + 2 2-oxoglutarate + 2 O2 -> [histone H3]-L-lysine4 + 2 succinate + 2 formaldehyde + 2 CO2; Homo sapiens, Mus musculus, Drosophila melanogaster [Magerl 2009, Ciccone 2009, Forneris 2008]
- [histone H3]-N6,N6-dimethyl-L-lysine4 + 2 2-oxoglutarate + 2 O2 -> [histone H3]-L-lysine4 + 2 succinate + 2 formaldehyde + 2 CO2 (specific pockets in the substrate-binding site of LSD1 that interact with several H3 side chains, Thr6, Arg8, Lys9 and Thr11, and also with the N-terminal amino group of Ala1, N-term pocket, overview); Homo sapiens [Forneris 2008]
- [histone H3]-N6,N6-L-dimethyllysine4 + O2 + 2 H2O -> [histone H3]-N6,N6-L-dimethyllysine4 + 2 formaldehyde + 2 H2O2; Homo sapiens [Kong 2011]
- [histone H3]-N6,N6-L-dimethyllysine4-1-21 + O2 + 2 H2O -> [histone H3]-L-lysine4-1-21 + 2 formaldehyde + 2 H2O2 (substrate is a dimethylated peptide corresponding to the first 21 amino acids of the N-terminal tail of histone H3); Homo sapiens [Burg 2016]
- [histone H3]-N6,N6-methyl-L-lysine4 + 2-oxoglutarate + O2 -> [histone H3]-L-lysine4 + succinate + formaldehyde + CO2; Mus musculus [Ciccone 2009]
- [histone H3]-N6,N6-methyl-L-lysine4 + 2-oxoglutarate + O2 -> [histone H3]-L-lysine4 + succinate + formaldehyde + CO2 (specific pockets in the substrate-binding site of LSD1 that interact with several H3 side chains, Thr6, Arg8, Lys9 and Thr11, and also with the N-terminal amino group of Ala1, N-term pocket); Homo sapiens [Forneris 2008]
- [histone H4]-N6-methyl-L-lysine 20 + 2-oxoglutarate + O2 -> [histone H4]-L-lysine 20 + succinate + formaldehyde + CO2; Homo sapiens [Amano 2017]
- a [histone H3]-N6,N6-dimethyl-L-lysine4 + ferricenium + H2O -> a [histone H3]-N6-methyl-L-lysine4 + formaldehyde + ferrocene; Homo sapiens [Forneris 2005b]
- a [histone H3]-N6-methyl-L-lysine4 + acceptor + H2O -> a [histone H3]-L-lysine4 + formaldehyde + reduced acceptor; Homo sapiens [Forneris 2005b]
- dimethylated histone 3-Lys4 peptide + H2O -> ? (the enzyme specifically removes methyl groups from Lys4 of histone 3. The enzyme exhibits oxidase activity (with production of H2O2) but it can function also with a synthetic mono-electronic acceptor); Homo sapiens [Forneris 2005a]
- H3(1-20) K4-dimethylated peptide + 2-oxoglutarate + O2 -> H3(1-20) K4-monomethylated peptide + succinate + formaldehyde + CO2; Homo sapiens [Amano 2017]
- H3K4me2 (1-21 aa) peptide + 2-oxoglutarate + O2 -> H3K4me1 (1-21 aa) peptide + succinate + formaldehyde + CO2; Homo sapiens [Huang 2007]
- H3K4me2 (1-21 aa) peptide + 2-oxoglutarate + O2 -> H3K4me1 (1-21 aa) peptide + succinate + formaldehyde + CO2 (a peptide corresponding to the first 21 amino acids of histone H3 with a dimethylated lysine at the fourth residue [ARTK(diMe)QTARKSTGGKAPRKQLA]); Homo sapiens [Gaweska 2009]
- H3K4me2 1-21 peptide + 2-oxoglutarate + O2 -> H3K4me1 1-21 peptide + succinate + formaldehyde + CO2; Homo sapiens [Burg 2016]
- H3K4me2 peptide 3-21 + 2-oxoglutarate + O2 -> H3K4me1 peptide 3-21 + succinate + formaldehyde + CO2; Homo sapiens [Culhane 2006]

References:
[Lee 2006a] Lee, M.G.; Wynder, C.; Schmidt, D.M.; McCafferty, D.G.; Shiekhattar, R. Histone H3 lysine 4 demethylation is a target of nonselective antidepressive medications (2006), Chem. Biol., 13, 563-567.
[Forneris 2005a] Forneris, F.; Binda, C.; Vanoni, M.A.; Mattevi, A.; Battaglioli, E. Histone demethylation catalysed by LSD1 is a flavin-dependent oxidative process (2005), FEBS Lett., 579, 2203-2207.
[Chen 2006] Chen, Y.; Yang, Y.; Wang, F.; Wan, K.; Yamane, K.; Zhang, Y.; Lei, M. Crystal structure of human histone lysine-specific demethylase 1 (LSD1) (2006), Proc. Natl. Acad. Sci. USA, 103, 13956-13961.
[Mimasu 2008a] Mimasu, S.; Sengoku, T.; Fukuzawa, S.; Umehara, T.; Yokoyama, S. Crystal structure of histone demethylase LSD1 and tranylcypromine at 2.25 A (2008), Biochem. Biophys. Res. Commun., 366, 15-22.
[Spedaletti 2008] Spedaletti, V.; Polticelli, F.; Capodaglio, V.; Schinina, M.E.; Stano, P.; Federico, R.; Tavladoraki, P. Characterization of a lysine-specific histone demethylase from Arabidopsis thaliana (2008), Biochemistry, 47, 4936-4947.
[Katz 2009] Katz, D.J.; Edwards, T.M.; Reinke, V.; Kelly, W.G. A C. elegans LSD1 demethylase contributes to germline immortality by reprogramming epigenetic memory (2009), Cell, 137, 308-320.
[Reddy 2008] Reddy, M.A.; Villeneuve, L.M.; Wang, M.; Lanting, L.; Natarajan, R. Role of the lysine-specific demethylase 1 in the proinflammatory phenotype of vascular smooth muscle cells of diabetic mice (2008), Circ. Res., 103, 615-623.
[Forneris 2009] Forneris, F.; Battaglioli, E.; Mattevi, A.; Binda, C. New roles of flavoproteins in molecular cell biology: histone demethylase LSD1 and chromatin (2009), FEBS J., 276, 4304-4312.
[Magerl 2009] Magerl, C.; Ellinger, J.; Braunschweig, T.; Kremmer, E.; Koch, L.K.; Hoeller, T.; Buettner, R.; Luescher, B.; Guetgemann, I. H3K4 dimethylation in hepatocellular carcinoma is rare compared with other hepatobiliary and gastrointestinal carcinomas and correlates with expression of the methylase Ash2 and the demethylase LSD1 (2009), Hum. Pathol., 41, 181-189.
[Karytinos 2009] Karytinos, A.; Forneris, F.; Profumo, A.; Ciossani, G.; Battaglioli, E.; Binda, C.; Mattevi, A. A novel mammalian flavin-dependent histone demethylase (2009), J. Biol. Chem., 284, 17775-17782.
[Chau 2008] Chau, C.M.; Deng, Z.; Kang, H.; Lieberman, P.M. Cell cycle association of the retinoblastoma protein Rb and the histone demethylase LSD1 with the Epstein-Barr virus latency promoter Cp (2008), J. Virol., 82, 3428-3437.
[Yokoyama 2008] Yokoyama, A.; Takezawa, S.; Schuele, R.; Kitagawa, H.; Kato, S. Transrepressive function of TLX requires the histone demethylase LSD1 (2008), Mol. Cell. Biol., 28, 3995-4003.
[Tsai 2008] Tsai, W.W.; Nguyen, T.T.; Shi, Y.; Barton, M.C. p53-targeted LSD1 functions in repression of chromatin structure and transcription in vivo (2008), Mol. Cell. Biol., 28, 5139-5146.
[Ciccone 2009] Ciccone, D.N.; Su, H.; Hevi, S.; Gay, F.; Lei, H.; Bajko, J.; Xu, G.; Li, E.; Chen, T. KDM1B is a histone H3K4 demethylase required to establish maternal genomic imprints (2009), Nature, 461, 415-418.
[Hu 2009] Hu, X.; Li, X.; Valverde, K.; Fu, X.; Noguchi, C.; Qiu, Y.; Huang, S. LSD1-mediated epigenetic modification is required for TAL1 function and hematopoiesis (2009), Proc. Natl. Acad. Sci. USA, 106, 10141-10146.
[Forneris 2008] Forneris, F.; Binda, C.; Battaglioli, E.; Mattevi, A. LSD1: oxidative chemistry for multifaceted functions in chromatin regulation (2008), Trends Biochem. Sci., 33, 181-189.
[Huang 2009a] Huang, Y.; Stewart, T.M.; Wu, Y.; Baylin, S.B.; Marton, L.J.; Perkins, B.; Jones, R.J.; Woster, P.M.; Casero, R.A. Novel oligoamine analogues inhibit lysine-specific demethylase 1 and induce reexpression of epigenetically silenced genes (2009), Clin. Cancer Res., 15, 7217-7228.
[Sharma 2010] Sharma, S.K.; Wu, Y.; Steinbergs, N.; Crowley, M.L.; Hanson, A.S.; Casero, R.A.; Woster, P.M. (Bis)urea and (bis)thiourea inhibitors of lysine-specific demethylase 1 as epigenetic modulators (2010), J. Med. Chem., 53, 5197-5212.
[Luka 2011a] Luka, Z.; Moss, F.; Loukachevitch, L.V.; Bornhop, D.J.; Wagner, C. Histone demethylase LSD1 is a folate-binding protein (2011), Biochemistry, 50, 4750-4756.
[Liu 2013] Liu, L.; Souto, J.; Liao, W.; Jiang, Y.; Li, Y.; Nishinakamura, R.; Huang, S.; Rosengart, T.; Yang, V.; Schuster, M.; Ma, Y.; Yang, J. Histone demethylase LSD1 is involved in SALL4 mediated transcriptional repression in hematopoietic stem cells (2013), J. Biol. Chem., 288, 34719-34728.
[Mosammaparast 2013] Mosammaparast, N.; Kim, H.; Laurent, B.; Zhao, Y.; Lim, H.J.; Majid, M.C.; Dango, S.; Luo, Y.; Hempel, K.; Sowa, M.E.; Gygi, S.P.; Steen, H.; Harper, J.W.; Yankner, B.; Shi, Y. The histone demethylase LSD1/KDM1A promotes the DNA damage response (2013), J. Cell Biol., 203, 457-470.
[Nair 2012] Nair, V.D.; Ge, Y.; Balasubramaniyan, N.; Kim, J.; Okawa, Y.; Chikina, M.; Troyanskaya, O.; Sealfon, S.C. Involvement of histone demethylase LSD1 in short-time-scale gene expression changes during cell cycle progression in embryonic stem cells (2012), Mol. Cell. Biol., 32, 4861-4876.
[Burg 2016] Burg, J.M.; Gonzalez, J.J.; Maksimchuk, K.R.; McCafferty, D.G. Lysine-specific demethylase 1A (KDM1A/LSD1) product recognition and kinetic analysis of full-length histones (2016), Biochemistry, 55, 1652-1662 .
[Amano 2017] Amano, Y.; Kikuchi, M.; Sato, S.; Yokoyama, S.; Umehara, T.; Umezawa, N.; Higuchi, T. Development and crystallographic evaluation of histone H3 peptide with N-terminal serine substitution as a potent inhibitor of lysine-specific demethylase 1 (2017), Bioorg. Med. Chem., 25, 2617-2624 .
[Liu 2017] Liu, Y.W.; Xia, R.; Lu, K.; Xie, M.; Yang, F.; Sun, M.; De, W.; Wang, C.; Ji, G. LincRNAFEZF1-AS1 represses p21 expression to promote gastric cancer proliferation through LSD1-mediated H3K4me2 demethylation (2017), Mol. Cancer, 16, 39 .
[Vyas 2017] Vyas, R.N.; Meredith, D.; Lane, R.P. Lysine-specific demethylase-1 (LSD1) depletion disrupts monogenic and monoallelic odorant receptor (OR) expression in an olfactory neuronal cell line (2017), Mol. Cell. Neurosci., 82, 1-11 .
[Popova 2016] Popova, E.Y.; Pinzon-Guzman, C.; Salzberg, A.C.; Zhang, S.S.; Barnstable, C.J. LSD1-mediated demethylation of H3K4me2 is required for the transition from late progenitor to differentiated mouse rod photoreceptor (2016), Mol. Neurobiol., 53, 4563-4581 .
[Mimasu 2008b] Mimasu, S.; Sengoku, T.; Fukuzawa, S.; Umehara, T.; Yokoyama, S. Crystal structure of histone demethylase LSD1 and tranylcypromine at 2.25 A (2008), Biochem. Biophys. Res. Commun., 366, 15-22 .
[Janzer 2012] Janzer, A.; Lim, S.; Fronhoffs, F.; Niazy, N.; Buettner, R.; Kirfel, J. Lysine-specific demethylase 1 (LSD1) and histone deacetylase 1 (HDAC1) synergistically repress proinflammatory cytokines and classical complement pathway components (2012), Biochem. Biophys. Res. Commun., 421, 665-670 .
[Gaweska 2009] Gaweska, H.; Henderson Pozzi, M.; Schmidt, D.M.; McCafferty, D.G.; Fitzpatrick, P.F. Use of pH and kinetic isotope effects to establish chemistry as rate-limiting in oxidation of a peptide substrate by LSD1 (2009), Biochemistry, 48, 5440-5445 .
[Luka 2011b] Luka, Z.; Moss, F.; Loukachevitch, L.V.; Bornhop, D.J.; Wagner, C. Histone demethylase LSD1 is a folate-binding protein (2011), Biochemistry, 50, 4750-4756 .
[Marmorstein 2009] Marmorstein, R.; Trievel, R.C. Histone modifying enzymes structures, mechanisms, and specificities (2009), Biochim. Biophys. Acta, 1789, 58-68 .
[Costa 2014] Costa, R.; Arrigoni, G.; Cozza, G.; Lolli, G.; Battistutta, R.; Izpisua Belmonte, J.C.; Pinna, L.A.; Sarno, S. The lysine-specific demethylase 1 is a novel substrate of protein kinase CK2 (2014), Biochim. Biophys. Acta, 1844, 722-729 .
[Gupta 2012] Gupta, J.; Kumar, S.; Li, J.; Krishna Murthy Karuturi, R.; Tikoo, K. Histone H3 lysine 4 monomethylation (H3K4me1) and H3 lysine 9 monomethylation (H3K9me1) distribution and their association in regulating gene expression under hyperglycaemic/hyperinsulinemic conditions in 3T3 cells (2012), Biochimie, 94, 2656-2664 .
[Duan 2018] Duan, Y.; Qin, W.; Suo, F.; Zhai, X.; Guan, Y.; Wang, X.; Zheng, Y.; Liu, H. Design, synthesis and in vitro evaluation of stilbene derivatives as novel LSD1 inhibitors for AML therapy (2018), Bioorg. Med. Chem., 26, 6000-6014 .
[Kakizawa 2018] Kakizawa, T.; Ota, Y.; Itoh, Y.; Suzuki, T. Histone H3 peptides incorporating modified lysine residues as lysine-specific demethylase 1 inhibitors (2018), Bioorg. Med. Chem. Lett., 28, 167-169 .
[Schulte 2009] Schulte, J.H.; Lim, S.; Schramm, A.; Friedrichs, N.; Koster, J.; Versteeg, R.; Ora, I.; Pajtler, K.; Klein-Hitpass, L.; Kuhfittig-Kulle, S.; Metzger, E.; Schuele, R.; Eggert, A.; Buettner, R.; Kirfel, J. Lysine-specific demethylase 1 is strongly expressed in poorly differentiated neuroblastoma implications for therapy (2009), Cancer Res., 69, 2065-2071 .
[Huang 2009b] Huang, Y.; Stewart, T.M.; Wu, Y.; Baylin, S.B.; Marton, L.J.; Perkins, B.; Jones, R.J.; Woster, P.M.; Casero, R.A. Novel oligoamine analogues inhibit lysine-specific demethylase 1 and induce reexpression of epigenetically silenced genes (2009), Clin. Cancer Res., 15, 7217-7228 .
[Lan 2008] Lan, F.; Nottke, A.C.; Shi, Y. Mechanisms involved in the regulation of histone lysine demethylases (2008), Curr. Opin. Cell Biol., 20, 316-325 .
[Brasacchio 2009] Brasacchio, D.; Okabe, J.; Tikellis, C.; Balcerczyk, A.; George, P.; Baker, E.K.; Calkin, A.C.; Brownlee, M.; Cooper, M.E.; El-Osta, A. Hyperglycemia induces a dynamic cooperativity of histone methylase and demethylase enzymes associated with gene-activating epigenetic marks that coexist on the lysine tail (2009), Diabetes, 58, 1229-1236 .
[Schulz-Fincke 2018] Schulz-Fincke, J.; Hau, M.; Barth, J.; Robaa, D.; Willmann, D.; Kuerner, A.; Haas, J.; Greve, G.; Haydn, T.; Fulda, S.; Luebbert, M.; Luedeke, S.; Berg, T.; Sippl, W.; Schuele, R.; Jung, M. Structure-activity studies on N-substituted tranylcypromine derivatives lead to selective inhibitors of lysine specific demethylase 1 (LSD1) and potent inducers of leukemic cell differentiation (2018), Eur. J. Med. Chem., 144, 52-67 .
[Forneris 2005b] Forneris, F.; Binda, C.; Vanoni, M.A.; Mattevi, A.; Battaglioli, E. Histone demethylation catalysed by LSD1 is a flavin-dependent oxidative process (2005), FEBS Lett., 579, 2203-2207 .
[Hirano 2017] Hirano, K.; Namihira, M. FAD influx enhances neuronal differentiation of human neural stem cells by facilitating nuclear localization of LSD1 (2017), FEBS open bio, 7, 1932-1942 .
[Tan 2019] Tan, A.H.Y.; Tu, W.; McCuaig, R.; Hardy, K.; Donovan, T.; Tsimbalyuk, S.; Forwood, J.K.; Rao, S. Lysine-specific histone demethylase 1A regulates macrophage polarization and checkpoint molecules in the tumor microenvironment of triple-negative breast cancer (2019), Front. Immunol., 10, 1351 .
[Culhane 2006] Culhane, J.C.; Szewczuk, L.M.; Liu, X.; Da, G.; Marmorstein, R.; Cole, P.A. A mechanism-based inactivator for histone demethylase LSD1 (2006), J. Am. Chem. Soc., 128, 4536-4537 .
[Lee 2006b] Lee, M.G.; Wynder, C.; Bochar, D.A.; Hakimi, M.A.; Cooch, N.; Shiekhattar, R. Functional interplay between histone demethylase and deacetylase enzymes (2006), Mol. Cell. Biol., 26, 6395-6402 .
[Hino 2012] Hino, S.; Sakamoto, A.; Nagaoka, K.; Anan, K.; Wang, Y.; Mimasu, S.; Umehara, T.; Yokoyama, S.; Kosai, K.; Nakao, M. FAD-dependent lysine-specific demethylase-1 regulates cellular energy expenditure (2012), Nat. Commun., 3, 758 .
[Liang 2009] Liang, Y.; Vogel, J.; Narayanan, A.; Peng, H.; Kristie, T. Inhibition of the histone demethylase LSD1 blocks alpha-herpesvirus lytic replication and reactivation from latency (2009), Nat. Med., 15, 1312-1317 .
[Lloret-Llinares 2008] Lloret-Llinares, M.; Carre, C.; Vaquero, A.; de Olano, N.; Azorin, F. Characterization of Drosophila melanogaster JmjC+N histone demethylases (2008), Nucleic Acids Res., 36, 2852-2863 .
[Zhu 2008] Zhu, Q.; Liu, C.; Ge, Z.; Fang, X.; Zhang, X.; Straat, K.; Bjoerkholm, M.; Xu, D. Lysine-specific demethylase 1 (LSD1) is required for the transcriptional repression of the telomerase reverse transcriptase (hTERT) gene (2008), PLoS ONE, 3, e1446 .
[Kong 2011] Kong, X.; Ouyang, S.; Liang, Z.; Lu, J.; Chen, L.; Shen, B.; Li, D.; Zheng, M.; Li, K.K.; Luo, C.; Jiang, H. Catalytic mechanism investigation of lysine-specific demethylase 1 (LSD1) a computational study (2011), PLoS ONE, 6, e25444 .
[Huang 2007] Huang, Y.; Greene, E.; Murray Stewart, T.; Goodwin, A.C.; Baylin, S.B.; Woster, P.M.; Casero, R.A. Inhibition of lysine-specific demethylase 1 by polyamine analogues results in reexpression of aberrantly silenced genes (2007), Proc. Natl. Acad. Sci. USA, 104, 8023-8028 .